MNXR121510: reaction in the MetaNetX namespace

Reaction: (Z)-N-(sulfonatooxy)prop-2-enimidothioate (MNXM14349) = allyl isothiocyanate (MNXM40861) + sulfate (MNXM58)
Mass and charge balanced.
Compounds:
- (Z)-N-(sulfonatooxy)prop-2-enimidothioate (MNXM14349; chebi:183062), C4H5NO4S2, charge -2, SMILES C=CC/C([S-])=N/OS(=O)(=O)[O-]
- allyl isothiocyanate (MNXM40861; chebi:73224), C4H5NS, charge 0, SMILES C=CCN=C=S
- sulfate (MNXM58; chebi:16189), O4S, charge -2, SMILES O=S(=O)([O-])[O-]

The same reaction in each source database:
- MetaCyc RXN-18220: N-(sulfonatooxy)prop-2-enimidothioate => allyl isothiocyanate + sulfate
- Rhea 69272: (Z)-N-(sulfonatooxy)prop-2-enimidothioate = allyl isothiocyanate + sulfate
- ModelSEED rxn43499: 2-propenyl-thiohydroximate-O-sulfate = Sulfate + Allyl isothiocyanate
